microRNA: hsa-miR-186-3p
Species: Mus musculus
Database: miRTarBase
Content: experimentally tested microRNA to target interactions; genes are those of the organism named

Weak evidence from HITS-CLIP聽, PMID 24038734 (1):
Dis3
